MNXR148613: 3-sn-Phosphatidylcholine:dolichol O-acyltransferase

Reaction: Lecithin (MNXM1107699) + C80 dolichol (MNXM737448) = 2-Lysolecithin (MNXM1108000) + Acyldolichol (MNXM736215)
Not balanced or not checked.
Compounds:
- Lecithin (MNXM1107699; seedM:cpd11624), C10H18NO8P*2, charge 0, SMILES [*]C(=O)OCC(COP(=O)([O-])OCC[N+](C)(C)C)OC([*])=O
- C80 dolichol (MNXM737448; metacycM:CPD-17840), C80H132O, charge 0, SMILES CC(C)=CCC/C(C)=C/CC/C(C)=C/CC/C(C)=C\CC/C(C)=C\CC/C(C)=C\CC/C(C)=C\CC/C(C)=C\CC/C(C)=C\CC/C(C)=C\CC/C(C)=C\CC/C(C)=C\CC/C(C)=C\CC/C(C)=C\CC/C(C)=C\CCC(C)CCO
- 2-Lysolecithin (MNXM1108000; seedM:cpd02601), C9H19NO7P*, charge 0, SMILES [*]C(=O)OCC(O)COP(=O)([O-])OCC[N+](C)(C)C
- Acyldolichol (MNXM736215; seedM:cpd11967)
EC numbers: 2.3.1.83 (phosphatidylcholine--dolichol O-acyltransferase)

The same reaction in each source database:
- ModelSEED rxn06623 (3-sn-Phosphatidylcholine:dolichol O-acyltransferase; R04227): Lecithin + Dolichol = 2-Lysolecithin + Acyldolichol
